EC 2.1.1.353: demethylluteothin O-methyltransferase

Class: Transferases (EC 2.-.-.-) > Transferring one-carbon groups (EC 2.1.-.-) > Methyltransferases (EC 2.1.1.-)
Reaction catalysed:
- demethylluteothin + S-adenosyl-L-methionine = luteothin + S-adenosyl-L-homocysteine
Rhea reactions: demethylluteothin + S-adenosyl-L-methionine = luteothin + S-adenosyl-L-homocysteine (RHEA:59064); demethyldeoxyspectinabilin + S-adenosyl-L-methionine = deoxyspectinabilin + S-adenosyl-L-homocysteine (RHEA:59068)
Comments:
- The enzyme, characterized from the bacterium Streptomyces thioluteus, participates in the biosynthesis of the antibiotic aureothin.
- An orthologous enzyme in the bacteria Streptomyces orinoci and Streptomyces spectabilis catalyzes a similar reaction in the biosynthesis of spectinabilin.
Pathways recorded on its proteins:
- Antibiotic biosynthesis (1)
- Polyketide biosynthesis (1)

Swiss-Prot proteins (1 in 1 organisms):
- Streptomyces thioluteus: aurI (Q70KH3)
